Level of organisation: Individual
Component: object Breast Neoplasms (D001943), action pathological
Upstream events: Increased, Ductal Hyperplasia; Increased Pro-inflammatory mediators
Taxa (evidence): mammals (high), Homo sapiens (high)
Life stages: Adult (high)
Sex: Mixed (high)

Name: N/A, Breast Cancer
Key event 1193, AOP-Wiki

Part of:
- Estrogen receptor activation leading to breast cancer (AOP 200, as adverse outcome)
- Increased DNA damage leading to increased risk of breast cancer (AOP 293, as adverse outcome)
- Increased reactive oxygen and nitrogen species (RONS) leading to increased risk of breast cancer (AOP 294, as adverse outcome)

How it works:
Cancers are thought to arise from a collection of permissive factors which interact within and between different cells of a tissue or tumor to promote tumor growth and invasive characteristics (Sonnenschein and Soto 1999; Hanahan and Weinberg 2011; Floor, Dumont et al. 2012; Goodson, Lowe et al. 2015; Schwarzman, Ackerman et al. 2015; Smith, Guyton et al. 2016; Grashow, De La Rosa et al. 2018). Permissive factors or hallmarks include changes to the cell’s dependence on growth signals, proliferation, metabolism, apoptosis, senescence, angiogenesis, and invasion and metastasis. These hallmarks are modified by other factors including growth factors, inflammation, oxidative stress, changes to the microenvironment, DNA damage, and changes in gene expression.
The mammary gland is a hormone responsive organ with multiple phases of development from embryogenesis into adulthood. Consequently, certain hallmarks and contributing factors including proliferative response to growth signals, growth factors, changes to the microenvironment, and changes in gene expression play a larger role in this organ, and the importance of various factors shifts depending on developmental stage (Rudel, Fenton et al. 2011). Established risk factors of breast cancer extend beyond genetic contributors (principally alterations in DNA damage response genes) and DNA damaging environmental agents to include exposure to pharmaceutical hormones, timing of puberty and first birth, and lifetime exposure to estrogen and progesterone ((IOM) Institute of Medicine 2012).
Hormonal and other environmental influences during proliferation and differentiation alter the pace and structure of cellular or mammary gland development to leave tissue in the adult gland more susceptible to cancer. In addition, the elevated hormone concentrations associated with the menstrual cycle and pregnancy provide a regular proliferative stimulus to any pre-cancerous cells present in the breast (Rudel, Fenton et al. 2011). A substantial majority of breast cancers express hormone receptors, and these cancers are particularly responsive to hormones (Badowska-Kozakiewicz, Patera et al. 2015).
Consistent with the importance of growth factors and DNA damage in the development of cancer, driver mutations (mutations that favor the success of the nascent cancer cells and are therefore selected) commonly appear in the growth factor related signaling pathways (BRAF, EGRF, RAS, PI3K, STK11) and in DNA damage response and cell cycle checkpoint signal pathways (ATM, TP53, CHEK2, CDKN2B (P15), CDK4) (Greenman, Stephens et al. 2007; Croce 2008; Kaufmann, Nevis et al. 2008; Stratton, Campbell et al. 2009; Vandin, Upfal et al. 2012). These and other mutations are acquired over the development of a cancer and contribute to the evolution of the cancer (Wang, Waters et al. 2014; Yates, Gerstung et al. 2015; Begg, Ostrovnaya et al. 2016).
In breast cancer, TP53, PI3K and GATA3 are each mutated in more than 10% of cancers, amplification or mutation of the RB1 pathway are common, and HER2 (an EGFR receptor) is amplified in HER2 type cancers (CGAN 2012). EGFR, HER2, BRAF, RAS, and PI3K participate in the EGFR (growth factor) signaling pathway. Activating mutations in PI3K generate growth factor independent proliferation of mammary epithelial cells, possibly via the RB1 pathway (Gustin, Karakas et al. 2009). GATA is a transcription factor that maintains luminal epithelial cell differentiation and suppresses proliferation, and mutation results in the proliferation of undifferentiated cells (Kouros-Mehr, Slorach et al. 2006; Shahi, Wang et al. 2017).
Environmental factors contribute significantly to the total number of breast cancers. Women exposed to the synthetic hormone DES or the pesticide DDT in utero are up to two to four times more likely to be diagnosed with breast cancer in their fifties (Palmer, Wise et al. 2006; Cohn, La Merrill et al. 2015). A study in 2002 found that recipients of hormone replacement therapy (HRT) around menopause are 26% more likely to be diagnosed with breast cancer (Narod 2011). When prescriptions of HRT began to fall in response to the study, so did cancer diagnoses. Over the next few years, approximately 5% fewer cancers were diagnosed in women over 45 (Glass, Lacey et al. 2007) with an estimated 126,000 fewer cases of breast cancer over the next ten years (Roth, Etzioni et al. 2014).

How it is measured or detected:
In rodent bioassays, tumors can be detected via visual observation or palpation of live animals, necropsy of dead animals, and via microscopic examination of tissue. Malignant tumors including carcinomas in situ are distinguishable from benign tumors on the basis of the thickness or shape of the epithelial cell layer, regularity of the lumen or the presence of cribiform luminae, inflammation or desmoplastic reaction of the stroma, dominance of a less differentiated cell type, and larger nuclei, while diagnosis of invasiveness depends on the identification of metastases or invasion of neoplastic cells into surrounding tissue (Russo and Russo 2000).
In humans, lumps are commonly detected by palpation or mammogram. Further imaging, biopsy, and/or surgical excision of the affected tissue are used to differentiate benign, cancerous, and invasive tumors (McDonald, Clark et al. 2016).

Taxonomic applicability:
This can be applied to adult women and men and mice.

References:
(IOM) Institute of Medicine (2012). Breast Cancer and the Environment: A Life Course Approach. Washington, DC, The National Academies Press.
Badowska-Kozakiewicz, A. M., J. Patera, et al. (2015). "The role of oestrogen and progesterone receptors in breast cancer - immunohistochemical evaluation of oestrogen and progesterone receptor expression in invasive breast cancer in women." Contemp Oncol (Pozn) 19(3): 220-225.
Begg, C. B., I. Ostrovnaya, et al. (2016). "Clonal relationships between lobular carcinoma in situ and other breast malignancies." Breast cancer research : BCR 18(1): 66.
CGAN (Cancer Genome Atlas Network) (2012). "Comprehensive molecular portraits of human breast tumours." Nature 490(7418): 61-70.
Chhabra, R. S., J. E. Huff, et al. (1990). "An overview of prechronic and chronic toxicity/carcinogenicity experimental study designs and criteria used by the National Toxicology Program." Environmental health perspectives 86: 313-321.
Cohn, B. A., M. La Merrill, et al. (2015). "DDT Exposure in Utero and Breast Cancer." J Clin Endocrinol Metab 100(8): 2865-2872.
Croce, C. M. (2008). "Oncogenes and cancer." The New England journal of medicine 358(5): 502-511.
EPA (Environmental Protection Agency) (2005). Guidelines for carcinogen risk assessment. Washington, DC, U.S. Environmental Protection Agency, Risk Assessment Forum: 1-166.
FDA (Food and Drug Administration) (2007). Redbook 2000: Guidance for industry and other stakeholders. Toxicological principles for the safety assessment of food ingredients. Silver Spring, MD, U.S. Department of Health and Human Services, Food and Drug Administration.
Floor, S. L., J. E. Dumont, et al. (2012). "Hallmarks of cancer: of all cancer cells, all the time?" Trends Mol Med 18(9): 509-515.
Glass, A. G., J. V. Lacey, Jr., et al. (2007). "Breast cancer incidence, 1980-2006: combined roles of menopausal hormone therapy, screening mammography, and estrogen receptor status." Journal of the National Cancer Institute 99(15): 1152-1161.
Goodson, W. H., 3rd, L. Lowe, et al. (2015). "Assessing the carcinogenic potential of low-dose exposures to chemical mixtures in the environment: the challenge ahead." Carcinogenesis 36 Suppl 1: S254-296.
Grashow, R. G., V. Y. De La Rosa, et al. (2018). "BCScreen: A gene panel to test for breast carcinogenesis in chemical safety screening." Computational Toxicology 5: 16-24.
Greenman, C., P. Stephens, et al. (2007). "Patterns of somatic mutation in human cancer genomes." Nature 446(7132): 153-158.
Gustin, J. P., B. Karakas, et al. (2009). "Knockin of mutant PIK3CA activates multiple oncogenic pathways." Proceedings of the National Academy of Sciences of the United States of America 106(8): 2835-2840.
Hanahan, D. and R. A. Weinberg (2011). "Hallmarks of cancer: the next generation." Cell 144(5): 646-674.
Haseman, J. K., E. Young, et al. (1997). "Body weight-tumor incidence correlations in long-term rodent carcinogenicity studies." Toxicologic pathology 25(3): 256-263.
Imaoka, T., M. Nishimura, et al. (2013). "Influence of age on the relative biological effectiveness of carbon ion radiation for induction of rat mammary carcinoma." International journal of radiation oncology, biology, physics 85(4): 1134-1140.
Kaufmann, W. K., K. R. Nevis, et al. (2008). "Defective cell cycle checkpoint functions in melanoma are associated with altered patterns of gene expression." J Invest Dermatol 128(1): 175-187.
Kouros-Mehr, H., E. M. Slorach, et al. (2006). "GATA-3 maintains the differentiation of the luminal cell fate in the mammary gland." Cell 127(5): 1041-1055.
McDonald, E. S., A. S. Clark, et al. (2016). "Clinical Diagnosis and Management of Breast Cancer." J Nucl Med 57 Suppl 1: 9S-16S.
Narod, S. A. (2011). "Hormone replacement therapy and the risk of breast cancer." Nature reviews. Clinical oncology 8(11): 669-676.
OECD (2009). Test No. 451: Carcinogenicity Studies.
OECD (2009). Test No. 453: Combined Chronic Toxicity/Carcinogenicity Studies.
OECD (Organisation for Economic Cooperation and Development) (2018). OECD guidelines for the testing of chemicals Section 4. Paris, OECD.
Palmer, J. R., L. A. Wise, et al. (2006). "Prenatal diethylstilbestrol exposure and risk of breast cancer." Cancer epidemiology, biomarkers & prevention : a publication of the American Association for Cancer Research, cosponsored by the American Society of Preventive Oncology 15(8): 1509-1514.
Roth, J. A., R. Etzioni, et al. (2014). "Economic return from the Women's Health Initiative estrogen plus progestin clinical trial: a modeling study." Ann Intern Med 160(9): 594-602.
Rudel, R. A., K. R. Attfield, et al. (2007). "Chemicals causing mammary gland tumors in animals signal new directions for epidemiology, chemicals testing, and risk assessment for breast cancer prevention." Cancer 109(12 Suppl): 2635-2666.
Rudel, R. A., S. E. Fenton, et al. (2011). "Environmental exposures and mammary gland development: state of the science, public health implications, and research recommendations." Environmental health perspectives 119(8): 1053-1061.
Russo, J. (2015). "Significance of rat mammary tumors for human risk assessment." Toxicologic pathology 43(2): 145-170.
Russo, J. and I. H. Russo (2000). "Atlas and histologic classification of tumors of the rat mammary gland." J Mammary Gland Biol Neoplasia 5(2): 187-200.
Schwarzman, M. R., J. M. Ackerman, et al. (2015). "Screening for Chemical Contributions to Breast Cancer Risk: A Case Study for Chemical Safety Evaluation." Environmental health perspectives 123(12): 1255-1264.
Shahi, P., C. Y. Wang, et al. (2017). "GATA3 targets semaphorin 3B in mammary epithelial cells to suppress breast cancer progression and metastasis." Oncogene 36(40): 5567-5575.
Smith, M. T., K. Z. Guyton, et al. (2016). "Key Characteristics of Carcinogens as a Basis for Organizing Data on Mechanisms of Carcinogenesis." Environmental health perspectives 124(6): 713-721.
Sonnenschein, C. and A. M. Soto (1999). The society of cells : cancer control of cell proliferation. Oxford New York, Bios Scientific Publishers ;Springer.
Stratton, M. R., P. J. Campbell, et al. (2009). "The cancer genome." Nature 458(7239): 719-724.
Tucker, D. K., J. F. Foley, et al. (2017). "Sectioning Mammary Gland Whole Mounts for Lesion Identification." Journal of visualized experiments : JoVE(125).
Vandin, F., E. Upfal, et al. (2012). "De novo discovery of mutated driver pathways in cancer." Genome research 22(2): 375-385.
Wang, Y., J. Waters, et al. (2014). "Clonal evolution in breast cancer revealed by single nucleus genome sequencing." Nature 512(7513): 155-160.
Yates, L. R., M. Gerstung, et al. (2015). "Subclonal diversification of primary breast cancer revealed by multiregion sequencing." Nat Med 21(7): 751-759.
Zudaire E, Cuesta N, Murty V, Woodson K, Adams L, Gonzalez N, et al. The aryl hydrocarbon receptor repressor is a putative tumor suppressor gene in multiple human cancers. J Clin Invest. 2008 Feb;118(2):640–50.
8. Kim DW, Gazourian L, Quadri SA, Romieu-Mourez R, Sherr DH, Sonenshein GE. The RelA NF-kappaB subunit and the aryl hydrocarbon receptor (AhR) cooperate to transactivate the c-myc promoter in mammary cells. Oncogene. 2000 Nov 16;19(48):5498–506.
9. Li ZD, Wang K, Yang XW, Zhuang ZG, Wang JJ, Tong XW. Expression of aryl hydrocarbon receptor in relation to p53 status and clinicopathological parameters in breast cancer. Int J Clin Exp Pathol. 2014;7(11):7931–7.
10. Zhao S, Ohara S, Kanno Y, Midorikawa Y, Nakayama M, Makimura M, et al. HER2 overexpression-mediated inflammatory signaling enhances mammosphere formation through up-regulation of aryl hydrocarbon receptor transcription. Cancer Lett. 2013 Mar 1;330(1):41–8.
11. Goode GD, Ballard BR, Manning HC, Freeman ML, Kang Y, Eltom SE. Knockdown of aberrantly upregulated aryl hydrocarbon receptor reduces tumor growth and metastasis of MDA-MB-231 human breast cancer cell line. Int J Cancer. 2013 Dec 15;133(12):2769–80.
12. Kanno Y, Takane Y, Izawa T, Nakahama T, Inouye Y. The inhibitory effect of aryl hydrocarbon receptor repressor (AhRR) on the growth of human breast cancer MCF-7 cells. Biol Pharm Bull. 2006 Jun;29(6):1254–7.
13. Stanford EA, Wang Z, Novikov O, Mulas F, Landesman-Bollag E, Monti S, et al. The role of the aryl hydrocarbon receptor in the development of cells with the molecular and functional characteristics of cancer stem-like cells. BMC Biol. 2016 Mar 16;14:20.
14. Goode G, Pratap S, Eltom SE. Depletion of the aryl hydrocarbon receptor in MDA-MB-231 human breast cancer cells altered the expression of genes in key regulatory pathways of cancer. PloS One. 2014;9(6):e100103.
15. Safe S, Wormke M, Samudio I. Mechanisms of inhibitory aryl hydrocarbon receptor-estrogen receptor crosstalk in human breast cancer cells. J Mammary Gland Biol Neoplasia. 2000 Jul;5(3):295–306.